(R)-pantothenate biosynthesis in Vibrio vulnificus (strain CMCP6)

Class: Cofactor biosynthesis

Sub-pathway: (R)-pantoate from 3-methyl-2-oxobutanoate
Step 1 of 2: 3-methyl-2-oxobutanoate hydroxymethyltransferase, gene panB (VV1_1643), UniProt Q8DC11, EC 2.1.2.11
  (6R)-5,10-methylene-5,6,7,8-tetrahydrofolate + 3-methyl-2-oxobutanoate + H2O = 2-dehydropantoate + (6S)-5,6,7,8-tetrahydrofolate [RHEA:11824]
  Cofactors: Mg(2+)
  Location: Cytoplasm
  Function: Catalyzes the reversible reaction in which hydroxymethyl group from 5,10-methylenetetrahydrofolate is transferred onto alpha-ketoisovalerate to form ketopantoate.
  Evidence for the pathway: by sequence model

Sub-pathway: (R)-pantothenate from (R)-pantoate and beta-alanine
Step 1 of 1: Pantothenate synthetase, gene panC (VV1_1642), UniProt Q8DC12, EC 6.3.2.1
  (R)-pantoate + beta-alanine + ATP = (R)-pantothenate + AMP + diphosphate + H(+) [RHEA:10912]
  Location: Cytoplasm
  Function: Catalyzes the condensation of pantoate with beta-alanine in an ATP-dependent reaction via a pantoyl-adenylate intermediate.
  Evidence for the pathway: by sequence model
